Pathway: lipoprotein biosynthesis (diacylglyceryl transfer)
Organism: Streptococcus pneumoniae (strain 70585)

Class: Protein modification

Member: Phosphatidylglycerol--prolipoprotein diacylglyceryl transferase, gene lgt (SP70585_1451), UniProt C1C811, EC 2.5.1.145
  L-cysteinyl-[prolipoprotein] + a 1,2-diacyl-sn-glycero-3-phospho-(1'-sn-glycerol) = an S-1,2-diacyl-sn-glyceryl-L-cysteinyl-[prolipoprotein] + sn-glycerol 1-phosphate + H(+) [RHEA:56712]
  Location: Cell membrane; Multi-pass membrane protein
  Evidence for the pathway: by sequence model
